Kinetic measurements of one enzymatic reaction
Homo sapiens: enzyme, SLC22A1 (O15245). Source: Amino acids in transmembrane helix 1 confer major functional differences between human and mouse orthologs of the polyspecific membrane transporter OCT1 (PMID 35469921).
  - forward direction
Mus musculus: enzyme, Slc22a1 (O08966). Source: Amino acids in transmembrane helix 1 confer major functional differences between human and mouse orthologs of the polyspecific membrane transporter OCT1 (PMID 35469921).
  - forward direction

Reaction: Ritodrine <-> Ritodrine (SABIO-RK)